Organism: Mus musculus

Ligands in cell-cell communication lists:
Lgals9 (Galectin-9): listed by ConnectomeDB2025; PMID 30120235
Rac1 (Ras-related C3 botulinum toxin substrate 1): listed by Ding 2016

Receptor: Bcr
Protein name: Breakpoint cluster region protein